EC 3.1.3.4: phosphatidate phosphatase (BRENDA) (part 3 of 14)
Reaction: a 1,2-diacylglycerol 3-phosphate + H2O = a 1,2-diacyl-sn-glycerol + phosphate

Natural substrates and products (continued):
- phosphatidic acid + H2O -> 1,2-diacylglycerol + phosphate (lipid phosphate phosphatase enzymes may play a role in signal transduction by terminating signaling events of lipid phosphates); Saccharomyces cerevisiae [Carman 2007]
- phosphatidic acid + H2O -> 1,2-diacylglycerol + phosphate (lipid phosphate phosphatase-1 regulates lysophosphatidate-induced fibroblast migration by controlling phospholipase D2-dependent phosphatidate generation, LPP1 expression decreases PLD activity and PA accumulation after stimulating fibroblasts with either LPA or PDGF, but PLD-dependent PA formation Is only required for LPA-induced fibroblast migration, overview); Mus musculus [Pilquil 2006]
- phosphatidic acid + H2O -> 1,2-sn-diacylglycerol + phosphate; Arabidopsis thaliana [Nakamura 2007]
- phosphatidic acid + H2O -> 1,2-sn-diacylglycerol + phosphate (the plastidic phosphatidic acid phosphatase dephosphorylates phosphatidic acid to yield diacylglycerol, which is a precursor for galactolipids, a primary and indispensable component of photosynthetic membranes); Arabidopsis thaliana [Nakamura 2007]
- phosphatidic acid + H2O -> diacylglycerol + phosphate; Saccharomyces cerevisiae [Han 2006]
- phosphatidic acid + H2O => 1,2-diacyl-sn-glycerol + phosphate; Saccharomyces cerevisiae [Carman 2019b]
- sphingosine 1-phosphate + H2O -> sphingosine + phosphate; Homo sapiens, Mus musculus, Drosophila melanogaster, Rattus norvegicus [Long 2005, Long 2006, Brindley 2004, Chatterjee 2011]
- sphingosine-1-phosphate + H2O -> sphingosine + phosphate; Homo sapiens [Touat-Hamici 2016]
- sphingosine-1-phosphate + H2O -> sphingosine + phosphate (LPP3 regulates intracellular and extracellular lysophosphatidic acid and sphingosine-1-phosphate signalling through the dephosphorylation of these bioactive lipids); Mus musculus, Homo sapiens [Busnelli 2018]

Substrates and products:
- LPR1 does not hydrolyze phospholipid substrates under conditions that readily support LPP1 activity; Homo sapiens [Sigal 2007]
- PAH1-encoded Mg2+-dependent PAP1 catalyzes the dephosphorylation of phosphatidate to yield diacylglycerol and phosphate, PAP1 contains the catalytic motif DIDGT at residues 398402 and a conserved Gly80 residue; Saccharomyces cerevisiae [Han 2007]
- PAP1 activity is conferred by the DxDxT motif of the C-Lip domain contained in all lipin family members; Saccharomyces cerevisiae [Reue 2008]
- Wunen does not interact with Wunen2; Drosophila melanogaster [Brindley 2004]
- Wunen does not interact with its counterpart Wunen-2; Drosophila melanogaster [Burnett 2004]
- both long and short chain lysophosphatidic acids are hydrolyzed at rates comparable with that observed for short chain phosphatidic acids; Homo sapiens [English 1997]
- competition between phosphatidic acid, lysophosphatidic acid by the active site of LPPs is modulated by rod outer segment illumination state and by rod outer segment protein association/dissociation, overview; Bos taurus [Pasquare 2008]
- endogenous LPP2 and LPP3 form a complex; Mus musculus [Long 2008]
- lipin contains the DXDX(T/V) active site motif; Saccharomyces cerevisiae [Kim 2007]
- negligible activity towards long-chain phosphatidic acid; Homo sapiens [Ishikawa 2000]
- recombinant PAP2L2 shows a broad substrate specificity; Parageobacillus toebii, Parageobacillus toebii T-85 [Zhang 2008a]
- substrate specificities of isozymes; Mus musculus, Homo sapiens, Rattus norvegicus [Pyne 2004]
- the LPP1-encoded enzyme has broad substrate specificity; Saccharomyces cerevisiae [Oshiro 2003]
- the catalytic site is arranged into three distinct domains: one substrate recognition site and two catalytic sites; Homo sapiens [Pyne 2009]
- the enzyme also shows diacylglycerol lipase activity, EC 3.1.1.34, overview; Saccharomyces cerevisiae [Carman 2007]
- the enzyme is homologous to mammalian lipin; Saccharomyces cerevisiae [Han 2006]
- the enzyme is homologous to murine lipid phosphate phosphatase isozyme LPP-1; Homo sapiens [Han 2006]
- 1,2-diacyl-sn-glycerol 3-phosphate + H2O -> 1,2-diacyl-sn-glycerol + phosphate; Bos taurus [Pasquare 2008]
- 1,2-diacyl-sn-glycerol-3-phosphate + H2O -> 1,2-diacyl-sn-glycerol + phosphate; Momordica charantia [Cao 2014]
- 1,2-dioleoyl-sn-glycerol 3-phosphate + H2O -> 1,2-dioleoyl-sn-glycerol + phosphate; Rattus norvegicus [Ravinuthala 1978]
- 1,2-dioleoyl-sn-glycerol-3 phosphate -> 1,2-dioleoyl-sn-glycerol + phosphate; Mus musculus [Pilquil 2006, Harris 2007]
- 1,2-dipalmitoyl-sn-glycerol 3-phosphate + H2O -> 1,2-dipalmitoyl-sn-glycerol + phosphate; Rattus norvegicus [Ravinuthala 1978, Hosaka 1975]
- 1-acyl-sn-glycerol 3-phosphate + H2O -> 1-acyl-sn-glycerol + phosphate (at 9.1% of the activity with phosphatidic acid); Rattus norvegicus [Hosaka 1975]
- 1-acyl-sn-glycerol 3-phosphate + H2O -> 1-acyl-sn-glycerol + phosphate (less than 15% of the activity with phosphatidic acid); Saccharomyces cerevisiae [Hosaka 1984]
- 1-stearoyl-2-arachidonoyl-sn-glycerol 3-phosphate + H2O -> 1-stearoyl-2-arachidonoyl-sn-glycerol + phosphate; Rattus norvegicus [Fleming 1995]
- 2-(4,4-difluoro-5,7-dimethyl-4-bora-3a,4a-diaza-s-indacene-3-pentanoyl)-1-hexadecanoyl-sn-glycero-3-phosphate + H2O -> 2-(4,4-difluoro-5,7-dimethyl-4-bora-3a,4a-diaza-s-indacene-3-pentanoyl)-1-hexadecanoyl-sn-glycerol + phosphate (fluorescent substrate deirvative); Homo sapiens, Rattus norvegicus [Burgdorf 2008]
- 2-(4,4-difluoro-5,7-dimethyl-4-bora-3a,4a-diaza-s-indacene-3-pentanoyl)-1-hexadecanoyl-sn-glycero-3-phosphate + H2O -> 2-(4,4-difluoro-5,7-dimethyl-4-bora-3a,4a-diaza-s-indacene-3-pentanoyl)-1-hexadecanoyl-sn-glycerol + phosphate (fluorescent substrate derivative); Rattus norvegicus [Burgdorf 2008]
- 5'-AMP + H2O -> ? (8.6% of the activity with phosphatidic acid); Rattus norvegicus [Hosaka 1975]
- a 3-sn-phosphatidate + H2O -> a 1,2-diacyl-sn-glycerol + phosphate; Mus musculus, Homo sapiens, Saccharomyces cerevisiae, Rattus norvegicus, Vigna unguiculata [Ryu 2009, Grimsey 2008, Carman 2009a, Gropler 2009, Reue 2008, Franca 2008]
- a 3-sn-phosphatidate + H2O -> a 1,2-diacyl-sn-glycerol + phosphate (the presqualene diphosphate phosphatase is a potent Mg2+-independent, NEM-insensitive type II PAP); Homo sapiens [Theofilopoulos 2008]
- ATP + H2O -> ? (7.2% of the activity with phosphatidic acid); Rattus norvegicus [Hosaka 1975]
- beta-glycerophosphate + H2O -> glycerol + phosphate (about 10% of the activity with phosphatidic acid); Rattus norvegicus [Ravinuthala 1978]
- ceramide 1-phosphate + H2O -> ceramide + phosphate; Mus musculus, Homo sapiens, Rattus norvegicus, Canis lupus familiaris, Drosophila melanogaster [Pyne 2005, Brindley 2004, Pyne 2004, McDermott 2006, Pyne 2009]
- ceramide 1-phosphate + H2O -> ceramide + phosphate (LPP1 but not LPR1); Homo sapiens [Sigal 2007]
- ceramide-1-phosphate + H2O -> ? (isoenzyme PAP-2a and PAP-2b); Homo sapiens [Kai 1997]
- ceramide-1-phosphate + H2O -> ceramide + phosphate; Eimeria tenella [Guo 2015]
- diacylglycerol diphosphate + H2O -> ?; Saccharomyces cerevisiae [Furneisen 2000]
- diacylglycerol diphosphate + H2O -> ? (preferred substrate of isozyme DPPL1); Homo sapiens [Takeuchi 2007]
- diacylglycerol diphosphate + H2O -> ? (preferred substrate of isozyme DPPL2); Homo sapiens [Takeuchi 2007]
- diacylglycerol diphosphate + H2O -> ? + phosphate (preferred substrate); Parageobacillus toebii, Parageobacillus toebii T-85 [Zhang 2008a]
- diacylglycerol diphosphate + H2O -> phosphatidate + phosphate; Saccharomyces cerevisiae [Carman 2019a]
- diacylglycerol diphosphate + H2O -> phosphatidate + phosphate (the bifunctional DPP1 catalyzes the removal of the beta-phosphate from diacylglycerol diphosphate to form phosphatidate, reaction of EC 3.1.3.B2, and it then removes the phosphate from phosphatidate to form diacylglycerol); Saccharomyces cerevisiae, Saccharomyces cerevisiae W303-1A [Han 2004]
- diacylglycerol diphosphate + H2O -> phosphatidate + phosphate (the bifunctional LPP1 catalyzes the removal of the beta-phosphate from diacylglycerol diphosphate to form phosphatidate, reaction of EC 3.1.3.B2, and it removes the phosphate from phosphatidate to form diacylglycerol); Saccharomyces cerevisiae [Oshiro 2003]
- dicaproyl phosphatidate + H2O -> 1,2-dicaproyl-sn-glycerol + phosphate (best substrate of the 104-kDa enzyme form); Saccharomyces cerevisiae [Carman 1997]
- didecanoyl phosphatidic acid + H2O -> 1,2-didecanoyl-sn-glycerol + phosphate; Rattus norvegicus, Homo sapiens [Fleming 1995, English 1997]
- dihexanoyl phosphatidic acid + H2O -> 1,2-dihexanoyl-sn-glycerol + phosphate; Rattus norvegicus, Homo sapiens [Fleming 1995, English 1997]
- dihydro-sphingosine-1-phosphate + H2O -> dihydro-sphingosine + phosphate (all LPPs); Mus musculus, Homo sapiens [Mechtcheriakova 2007]
- dimyristoyl phosphatidic acid + H2O -> 1,2-dimyristoyl-sn-glycerol + phosphate; Rattus norvegicus, Homo sapiens [Fleming 1995, English 1997]
- dioctanoyl phosphatidic acid + H2O -> 1,2-dioctanoyl-sn-glycerol + phosphate; Homo sapiens [English 1997]
- dioctanoyl phosphatidic acid + H2O -> 1,2-dioctanoyl-sn-glycerol + phosphate (PAP1 activity is linear with respect to the substrate at concentrations between 0.05-0.8 mM); Saccharomyces cerevisiae [Havriluk 2008]
- dioleoyl phosphatidate + H2O -> 1,2-dioleoyl-sn-glycerol + phosphate; Saccharomyces cerevisiae [Carman 1997]
- dioleoyl phosphatidic acid + H2O -> 1,2-dioleoyl-sn-glycerol + phosphate; Rattus norvegicus, Homo sapiens [Fleming 1995, English 1997]
- dipalmitoyl phosphatidate + H2O -> 1,2-dipalmitoyl-sn-glycerol + phosphate; Saccharomyces cerevisiae [Carman 1997]
- dipalmitoyl phosphatidic acid + H2O -> ?; Homo sapiens [English 1997]
- distearoyl phosphatidic acid + H2O -> 1,2-distearoyl-sn-glycerol + phosphate; Rattus norvegicus [Fleming 1995]
- DL-alpha-glycerophosphate + H2O -> glycerol + phosphate (about 10% of the activity with phosphatidic acid); Rattus norvegicus [Ravinuthala 1978]
- FTY720-phosphate + H2O -> FTY720 + phosphate (LPP3); Mus musculus, Homo sapiens [Mechtcheriakova 2007]
- Glucose 6-phosphate + H2O -> Glucose + phosphate (about 10% of the activity with phosphatidic acid); Rattus norvegicus [Ravinuthala 1978]
- Glucose 6-phosphate + H2O -> Glucose + phosphate (at 5.2% of the activity with phosphatidic acid); Rattus norvegicus [Hosaka 1975]
- glycerophosphate + H2O -> glycerol + phosphate; Mus musculus [Long 2006]
- lyso-phosphatidate + H2O -> monoacylglycerol + phosphate; Saccharomyces cerevisiae [Carman 2019a]
- lyso-phosphatidic acid + H2O -> monoacylglycerol + phosphate; Rattus norvegicus, Mus musculus, Homo sapiens [Pilquil 2006, Morris 2006, McDermott 2006]
- lyso-phosphatidic acid + H2O -> monoacylglycerol + phosphate (LPP1 but not LPR1); Homo sapiens [Sigal 2007]
- lyso-phosphatidic acid + H2O -> monoacylglycerol + phosphate (all LPPs); Mus musculus, Homo sapiens [Mechtcheriakova 2007]
- lysophosphatidate + H2O -> ?; Rattus norvegicus, Homo sapiens [Waggoner 1995, English 1997]
- lysophosphatidate + H2O -> ? (isoenzyme PAP-2a and PAP-2b); Homo sapiens [Kai 1997]
- lysophosphatidate + H2O -> ? (poor substrate); Sus scrofa [Kanoh 1992]
- lysophosphatidate + H2O -> monoacylglycerol + phosphate; Saccharomyces cerevisiae, Eimeria tenella [Furneisen 2000, Guo 2015]
- lysophosphatidic acid + H2O -> ?; Rattus norvegicus, Saccharomyces cerevisiae, Homo sapiens [Nanjundan 2000, Oshiro 2003, Takeuchi 2007]
- lysophosphatidic acid + H2O -> ? + phosphate; Parageobacillus toebii, Parageobacillus toebii T-85, Bos taurus [Zhang 2008a, Pasquare 2008]
- lysophosphatidic acid + H2O -> monoacylglycerol + phosphate; Mus musculus, Homo sapiens, Rattus norvegicus [Zhang 2000, Ishikawa 2000, Pyne 2004, Pyne 2009, Liu 2009, Busnelli 2018]
- octanoyl lysophosphatidic acid + H2O -> ?; Homo sapiens [English 1997]
- oleoyl phosphatidic acid + H2O -> ?; Homo sapiens [English 1997]
- p-nitrophenyl phosphate + H2O -> 4-nitrophenol + phosphate (about 10% of the activity with phosphatidic acid); Rattus norvegicus [Ravinuthala 1978]
- phosphatidate + H2O -> 1,2-diacyl-sn-glycerol + phosphate; Saccharomyces cerevisiae [Furneisen 2000, Wu 2000, Carman 2019a]
- phosphatidate + H2O -> 1,2-diacyl-sn-glycerol + phosphate (preferred substrate, the bifunctional LPP1 catalyzes the removal of the beta-phosphate from diacylglycerol diphosphate to form phosphatidate, reaction of EC 3.1.3.B2, and it removes the phosphate from phosphatidate to form diacylglycerol); Saccharomyces cerevisiae [Oshiro 2003]
- phosphatidate + H2O -> diacyl-sn-glycerol + phosphate (the bifunctional DPP1 catalyzes the removal of the beta-phosphate from diacylglycerol diphosphate to form phosphatidate, reaction of EC 3.1.3.B2, and it then removes the phosphate from phosphatidate to form diacylglycerol); Saccharomyces cerevisiae, Saccharomyces cerevisiae W303-1A [Han 2004]
- phosphatidate + H2O -> diacylglycerol + phosphate; Eimeria tenella [Guo 2015]
- phosphatidic acid + H2O -> 1,2-diacyl-sn-glycerol + phosphate; Rattus norvegicus, Bos taurus, Spinacia oleracea, Sus scrofa, Escherichia coli, Saccharomyces cerevisiae, Mesocricetus auratus, Homo sapiens, Acholeplasma laidlawii, Acholeplasma laidlawii A, Vicia faba, Arachis hypogaea, Vigna radiata, Cavia porcellus, Mus musculus, Mus musculus C57/BL6J, Saccharomyces cerevisiae W303-1A, Tetrahymena thermophila, Tetrahymena thermophila CU428, Tetrahymena thermophila B2086 [Berglund 1989, Martin 1987, Wells 1986, Pasquare de Garcia 1986, Dunlop 1985, Walton 1984, Jamdar 1984, Butterwith 1984, Joyard 1979, Block 1983, Jamdar 1983, Yeung 1979, Casola 1979, Spitzer 1978, Ravinuthala 1978, Bowley 1977, Carman 1997, Hosaka 1975, Meban 1972, Roberts 1998, Jamdar 1994, Balboa 1998, Kai 1997, Waggoner 1995, Kanoh 1992]
- phosphatidic acid + H2O -> 1,2-diacyl-sn-glycerol + phosphate; further papers [Taylor 1993, Schoonderwoerd 1990, Day 1993, Martin 1991, Berg 1997, Morlock 1991, Pasquare 1993, Humble 1991, Kocsis 1996, Fleming 1995, English 1997, Malherbe 1995, Takeuchi 2007, Long 2008, Pyne 2009, Ishimoto 2009, Donkor 2009, Han 2010, Liu 2009, Siniossoglou 2009, Fakas 2011, Karanasios 2010, Pillai 2017]
- phosphatidic acid + H2O -> 1,2-diacyl-sn-glycerol + phosphate (Pah1p also uses phosphatidic acid to produce phosphatidylethanolamine and phosphatidylcholine through a second parallel route, the cytidine diphosphate diacylglycerol pathway); Saccharomyces cerevisiae [Siniossoglou 2009]
- phosphatidic acid + H2O -> 1,2-diacyl-sn-glycerol + phosphate (both PAH1 and PAH2 have two domains, the amino-terminal lipin and carboxy-terminal lipin domains. PAH1 and PAH2 may supply diacylglycerol as a substrate of galactolipid synthesis, and phosphatidic acid hydrolyzed by PAH1 and PAH2 may be derived from phosphatidylcholine and phosphatidylethanolamine); Arabidopsis thaliana [Nakamura 2009]
- phosphatidic acid + H2O -> 1,2-diacyl-sn-glycerol + phosphate (diacylglycerol is the necessary precursor for the synthesis of triacylglycerols, phosphatidylcholine and phosphatidylethanolamine); Mus musculus, Homo sapiens, Rattus norvegicus [Brindley 2009a]
- phosphatidic acid + H2O -> 1,2-diacyl-sn-glycerol + phosphate (highly specific for); Saccharomyces cerevisiae [Hosaka 1984]
- phosphatidic acid + H2O -> 1,2-diacyl-sn-glycerol + phosphate (lipin-1, lipin-2, and lipin-3); Mus musculus [Donkor 2007]
- phosphatidic acid + H2O -> 1,2-diacyl-sn-glycerol + phosphate (membrane-bound phosphatidic acid and aqueously dispersed phosphatidic acid); Rattus norvegicus [Casola 1981]
- phosphatidic acid + H2O -> 1,2-diacyl-sn-glycerol + phosphate (phosphatidate bound to microsomal membrane, phosphatidate in sonicated dispersion of organic solvent-disrupted microsomes or phosphatidate dispersed in sonicated microsomal lipid); Rattus norvegicus [Ide 1985]
- phosphatidic acid + H2O -> 1,2-diacyl-sn-glycerol + phosphate (phosphatidic acid pure or in mixed micelles with phosphatidylcholine); Rattus norvegicus [Nanjundan 2000]
- phosphatidic acid + H2O -> 1,2-diacylglycerol + phosphate; Saccharomyces cerevisiae [Carman 2006]
- phosphatidic acid + H2O -> 1,2-diacylglycerol + phosphate (the conserved arginine residue in domain 1 and the conserved histidine residues in domains 2 and 3 are essential for catalytic activity); Saccharomyces cerevisiae [Carman 2007]
- phosphatidic acid + H2O -> 1,2-sn-diacylglycerol + phosphate (preferred substrate); Parageobacillus toebii, Parageobacillus toebii T-85 [Zhang 2008a]
- phosphatidic acid + H2O -> ?; Mus musculus [Gowri 2007]
- phosphatidic acid + H2O -> diacylglycerol + phosphate; Mus musculus, Homo sapiens, Rattus norvegicus, Canis lupus familiaris, Drosophila melanogaster [Pyne 2005, Brindley 2004, Pyne 2004, Pilquil 2006, Morris 2006, McDermott 2006]

References:
[Berglund 1989] Berglund, L.; Björkhem, I.; Angelin, B.; Einarsson, K. Activation of rat liver cytosolic phosphatidic acid phosphatase by nucleoside diphosphates (1989), Biochim. Biophys. Acta, 1002, 382-387.
[Martin 1987] Martin, A.; Hales, P.; Brindley, D.N. A rapid assay for measuring the activity and the Mg2+ and Ca2+ requirements of phosphatidate phosphohydrolase in cytosolic and microsomal fractions of rat liver (1987), Biochem. J., 245, 347-355.
[Wells 1986] Wells, G.N.; Osborne, L.J.; Jamdar, S.C Isolation and characterization of multiple forms of Mg2+-dependent phosphatidate phosphohydrolase from rat adipose cytosol (1986), Biochim. Biophys. Acta, 878, 225-237.
[Pasquare de Garcia 1986] Pasquare de Garcia, S.J.; Giusto, N.M. Phosphatidate phosphatase activity in isolated rod outer segment from bovine retina (1986), Biochim. Biophys. Acta, 875, 195-202.
[Dunlop 1985] Dunlop, M.; Larkins, R.G. Presence of membrane-associated phosphatidate phosphohydrolase activity in cultured islets and its stimulation by glucose (1985), FEBS Lett., 193, 231-235.
[Ide 1985] Ide, H.; Nakazawa, Y. Phosphatidate phosphatase in rat liver: the relationship between the activities with membrane-bound phosphatidate and aqueous dispersion of phosphatidate (1985), J. Biochem., 97, 45-54.
[Walton 1984] Walton, P.A.; Possmeyer, F. The role of Mg2+-dependent phosphatidate phosphohydrolase in pulmonary glycerolipid biosynthesis (1984), Biochim. Biophys. Acta, 796, 364-372.
[Hosaka 1984] Hosaka, K.; Yamashita, S. Partial purification and properties of phosphatidate phosphatase in Saccharomyces cerevisiae (1984), Biochim. Biophys. Acta, 796, 102-109.
[Jamdar 1984] Jamdar, S.C.; Osborne, L.J.; Wells, G.N. Glycerolipid biosynthesis in rat adipose tissue 12. Properties of Mg2+-dependent and -independent phosphatidate phosphohydrolase (1984), Arch. Biochem. Biophys., 233, 370-377.
[Butterwith 1984] Butterwith, S.C.; Hopewell, R.; Brindley, D.N. Partial purification and characterization of the soluble phosphatidate phosphohydrolase of rat liver (1984), Biochem. J., 220, 825-833.
[Joyard 1979] Joyard, J.; Douce, R. Characterization of phosphatidate phosphohydrolase activity associated with chloroplast envelope membranes (1979), FEBS Lett., 102, 147-150.
[Block 1983] Block, M.A.; Dorne, A.J.; Joyard, J.; Douce, R. The phosphatidic acid phosphatase of the chloroplast envelope is located on the inner envelope membrane (1983), FEBS Lett., 164, 111-115.
[Jamdar 1983] Jamdar, S.C.; Osborne, L.J. Glycerolipid biosynthesis in rat adipose tissue. 11. Effects of polyamines on Mg2+-dependent phosphatidate phosphohydrolase (1983), Biochim. Biophys. Acta, 752, 79-88.
[Casola 1981] Casola, P.G.; Possmayer, F. Separation and characterization of the membrane-bound and aqueously dispersed phosphatidate phosphatidic acid phosphohydrolase activities in rat lung (1981), Biochim. Biophys. Acta, 664, 298-315.
[Yeung 1979] Yeung, A.; Casola, P.G.; Wong, C.; Fellows, J.F.; Possmayer, F. Pulmonary phosphatidic acid phosphatase. A comparative study of the aqueously dispersed phosphatidate-dependent and membrane-bound phosphatidate-dependent phosphatidic acid phosphatase activities of rat lung (1979), Biochim. Biophys. Acta, 574, 226-239.
[Casola 1979] Casola, P.G.; Possmayer, F. Pulmonary phosphatidic acid phosphatase. Properties of membrane-bound phosphatidate-dependent phosphatidic acid phosphatase in rat lung (1979), Biochim. Biophys. Acta, 574, 212-225.
[Spitzer 1978] Spitzer, H.L.; Johnston, J.M. Characterization of phosphatidate phosphohydrolase activity associated with isolated lamellar bodies (1978), Biochim. Biophys. Acta, 531, 275-285.
[Ravinuthala 1978] Ravinuthala, H.R.; Miller, J.C.; Weinhold, P.A. Phosphatidate phosphatase: activity and properties in fetal and adult rat lung (1978), Biochim. Biophys. Acta, 530, 347-356.
[Bowley 1977] Bowley, M.; Cooling, J.; Burditt, S.L.; Brindley, D.N. The effects of amphiphilic cationic drugs and inorganic cations on the activity of phosphatidate phosphohydrolase (1977), Biochem. J., 165, 447-454.
[Carman 1997] Carman, G.M. Phosphatidate phosphatases and diacylglycerol pyrophosphate phosphatases in Saccharomyces cerevisiae and Escherichia coli (1997), Biochim. Biophys. Acta, 1348, 45-55.
[Hosaka 1975] Hosaka, K.; Yamashita, S.; Numa, S. Partial purification, properties, and subcellular distribution of rat liver phosphatidate phosphatase (1975), J. Biochem., 77, 501-509.
[Meban 1972] Meban, C. Localization of phosphatidic acid phosphatase activity in granular pneumocytes (1972), J. Cell Biol., 53, 249-252.
[Roberts 1998] Roberts, R.; Sciorra, V.A.; Morris, A.J. Human type 2 phosphatidic acid phosphohydrolases. Substrate specificity of the type 2a, 2b, and 2c enzymes and cell surface activity of the 2a isoform (1998), J. Biol. Chem., 273, 22059-22067.
[Jamdar 1994] Jamdar, S.C.; Cao, W.F. Properties of phosphatidate phosphohydrolase in rat adipose tissue (1994), Biochem. J., 301, 793-799.
[Balboa 1998] Balboa, M.A.; Balsinde, J.; Dennis, E.A. Involvement of phosphatidate phosphohydrolase in arachidonic acid mobilization in human amniotic WISH cells (1998), J. Biol. Chem., 273, 7684-7690.
[Kai 1997] Kai, M.; Wada, I.; Imai, S.; Sakane, F.; Kanoh, H. Cloning and characterization of two human isozymes of Mg2+-independent phosphatidic acid phosphatase (1997), J. Biol. Chem., 272, 24572-24578.
[Waggoner 1995] Waggoner, D.W.; Martin, A.; Dewald, J.; Gomez-Munoz, A.; Brindley, D.N. Purification and characterization of a novel plasma membrane phosphatidate phosphohydrolase from rat liver (1995), J. Biol. Chem., 270, 19422-19429.
[Kanoh 1992] Kanoh, H.; Imai, S.; Yamada, K.; Sakane, F. Purification and properties of phosphatidic acid phosphatase from porcine thymus membranes (1992), J. Biol. Chem., 267, 25309-25314.
[Taylor 1993] Taylor, G.S.; Ladd, A.; James, J.; Greene, B.; English, D. Characterization of phosphatidic acid phosphohydrolase in neutrophil subcellular fractions (1993), Biochim. Biophys. Acta, 1175, 219-224.
[Schoonderwoerd 1990] Schoonderwoerd, K.; Broekhoven-Schokker, S.; Hulsmann, W.C.; Stam, H. Properties of phosphatidate phosphohydrolase and diacylglycerol acyltransferase activities in the isolated rat heart (1990), Biochem. J., 268, 487-492.
[Day 1993] Day, C.P.; Burt, A.D.; Brown, A.S.M.; Bennett, M.K.; Farrell, D.J.; James, O.F.W.; Yeaman, S.J. Plasma membrane form of phosphatidate phosphohydrolase: a possible role in signal transduction during liver fibrogenesis (1993), Clin. Sci., 85, 281-287.
[Martin 1991] Martin, A.; Gomez-Munoz, A.; Jamal, Z.; Brindley, D.N. Characterization and assay of phosphatidate phosphatase (1991), Methods Enzymol., 197, 553-563.
[Berg 1997] Berg, S.; Wieslander, A. Purification of a phosphatase which hydrolyzes phosphatidic acid, a key intermediate in glucolipid synthesis in Acholeplasma laidlawii A membranes (1997), Biochim. Biophys. Acta, 1330, 225-232.
[Morlock 1991] Morlock, K.R.; McLaughlin, J.J.; Lin, Y.P.; Carman, G.M. Phosphatidate phosphatase from Saccharomyces cerevisiae. Isolation of 45- and 104-kDa forms of the enzyme that are differentially regulated by inositol (1991), J. Biol. Chem., 266, 3586-3593.
[Pasquare 1993] Pasquare, S.J.; Giusto, N.M. Differential properties of phosphatidate phosphohydrolase and diacylglyceride lipase activities in retinal subcellular fractions and rod outer segments (1993), Comp. Biochem. Physiol. B, 104, 141-148.
[Humble 1991] Humble, E.; Berglund, L. Stimulation and inhibition of the activity of rat liver cytosolic phosphatidate phosphohydrolase by various phospholipids (1991), J. Lipid Res., 32, 1869-1873.
[Kocsis 1996] Kocsis, M.G.; Weselake, R.J. Phosphatidate phosphatases of mammals, yeast, and higher plants (1996), Lipids, 31, 785-802.
[Fleming 1995] Fleming, I.N.; Yeaman, S.J. Purification and characterization of N-ethylmaleimide-insensitive phosphatidic acid phosphohydrolase (PAP2) from rat liver (1995), Biochem. J., 308, 983-989.
[English 1997] English, D.; Martin, M.; Harvea, K.A.; Akard, L.P.; Allen, R.; Widlanski, T.S.; Garcia, J.G.; Siddiqui, R.A. Characterization and purification of neutrophil ecto-phosphatidic acid phosphohydrolase (1997), Biochem. J., 324, 941-950.
[Malherbe 1995] Malherbe, A.; Block, M.A.; Douce, R.; Joyard, J. Solubilization and biochemical properties of phosphatidate phosphatase from spinach chloroplast envelope membranes (1995), Plant Physiol. Biochem., 33, 149-161.
[Zhang 2000] Zhang, Q.X.; Pilquil, C.S.; Dewald, J.; Berthiaume, L.G.; Brindley, D.N. Identification of structurally important domains of lipid phosphate phosphatase-1: implications for its sites of action (2000), Biochem. J., 345, 181-184.
[Furneisen 2000] Furneisen, J.M.; Carman, G.M. Enzymological properties of the LPP1-encoded lipid phosphatase from Saccharomyces cerevisiae (2000), Biochim. Biophys. Acta, 1484, 71-82.
[Nanjundan 2000] Nanjundan, M.; Possmayer, F. Characterization of the pulmonary N-ethylmaleimide-insensitive phosphatidate phosphohydrolase (2000), Exp. Lung Res., 26, 361-381.
[Ishikawa 2000] Ishikawa, T.; Kai, M.; Wada, I.; Kanoh, H. Cell surface activities of the human type 2b phosphatidic acid phosphatase (2000), J. Biochem., 127, 645-651.
[Wu 2000] Wu, W.I.; Carman, G.M. Kinetic analysis of sphingoid base inhibition of yeast phosphatidate phosphatase (2000), Methods Enzymol., 312, 373-380.
[Long 2005] Long, J.; Darroch, P.; Wan, K.F.; Kong, K.C.; Ktistakis, N.; Pyne, N.J.; Pyne, S. Regulation of cell survival by lipid phosphate phosphatases involves the modulation of intracellular phosphatidic acid and sphingosine 1-phosphate pools (2005), Biochem. J., 391, 25-32.
[Long 2006] Long, J.S.; Yokoyama, K.; Tigyi, G.; Pyne, N.J.; Pyne, S. Lipid phosphate phosphatase-1 regulates lysophosphatidic acid- and platelet-derived-growth-factor-induced cell migration (2006), Biochem. J., 394, 495-500.
[Pyne 2005] Pyne, S.; Long, J.S.; Ktistakis, N.T.; Pyne, N.J. Lipid phosphate phosphatases and lipid phosphate signalling (2005), Biochem. Soc. Trans., 33, 1370-1374.
[Burnett 2004] Burnett, C.; Makridou, P.; Hewlett, L.; Howard, K. Lipid phosphate phosphatases dimerise, but this interaction is not required for in vivo activity (2004), BMC Biochem., 5, 2.
[Han 2006] Han, G.S.; Wu, W.I.; Carman, G.M. The Saccharomyces cerevisiae lipin homologue is a Mg2+-dependent phosphatidate phosphatase enzyme (2006), J. Biol. Chem., 281, 9210-9218.
[Brindley 2004] Brindley, D.N. Lipid phosphate phosphatases and related proteins: signaling functions in development, cell division, and cancer (2004), J. Cell. Biochem., 92, 900-912.
[Pyne 2004] Pyne, S.; Kong, K.C.; Darroch, P.I. Lysophosphatidic acid and sphingosine 1-phosphate biology: the role of lipid phosphate phosphatases (2004), Semin. Cell Dev. Biol., 15, 491-501.
[Burgdorf 2008] Burgdorf, C.; Prey, A.; Richardt, G.; Kurz, T. A HPLC-fluorescence detection method for determination of phosphatidic acid phosphohydrolase activity: application in human myocardium (2008), Anal. Biochem., 374, 291-297.
[Oshiro 2003] Oshiro, J.; Han, G.S.; Carman, G.M. Diacylglycerol pyrophosphate phosphatase in Saccharomyces cerevisiae (2003), Biochim. Biophys. Acta, 1635, 1-9.
[Gowri 2007] Gowri, P.M.; Sengupta, S.; Bertera, S.; Katzenellenbogen, B.S. Lipin1 regulation by estrogen in uterus and liver: implications for diabetes and fertility (2007), Endocrinology, 148, 3685-3693.
[Mechtcheriakova 2007] Mechtcheriakova, D.; Wlachos, A.; Sobanov, J.; Bornancin, F.; Zlabinger, G.; Baumruker, T.; Billich, A. FTY720-phosphate is dephosphorylated by lipid phosphate phosphatase 3 (2007), FEBS Lett., 581, 3063-3068.
[Takeuchi 2007] Takeuchi, M.; Harigai, M.; Momohara, S.; Ball, E.; Abe, J.; Furuichi, K.; Kamatani, N. Cloning and characterization of DPPL1 and DPPL2, representatives of a novel type of mammalian phosphatidate phosphatase (2007), Gene, 399, 174-180.
[Han 2004] Han, G.S.; Johnston, C.N.; Carman, G.M. Vacuole membrane topography of the DPP1-encoded diacylglycerol pyrophosphate phosphatase catalytic site from Saccharomyces cerevisiae (2004), J. Biol. Chem., 279, 5338-5345.
[Pilquil 2006] Pilquil, C.; Dewald, J.; Cherney, A.; Gorshkova, I.; Tigyi, G.; English, D.; Natarajan, V.; Brindley, D.N. Lipid phosphate phosphatase-1 regulates lysophosphatidate-induced fibroblast migration by controlling phospholipase D2-dependent phosphatidate generation (2006), J. Biol. Chem., 281, 38418-38429.
[Morris 2006] Morris, K.E.; Schang, L.M.; Brindley, D.N. Lipid phosphate phosphatase-2 activity regulates S-phase entry of the cell cycle in Rat2 fibroblasts (2006), J. Biol. Chem., 281, 9297-9306.
[Harris 2007] Harris, T.E.; Huffman, T.A.; Chi, A.; Shabanowitz, J.; Hunt, D.F.; Kumar, A.; Lawrence, J.C. Insulin controls subcellular localization and multisite phosphorylation of the phosphatidic acid phosphatase, lipin 1 (2007), J. Biol. Chem., 282, 277-286.
[Nakamura 2007] Nakamura, Y.; Tsuchiya, M.; Ohta, H. Plastidic phosphatidic acid phosphatases identified in a distinct subfamily of lipid phosphate phosphatases with prokaryotic origin (2007), J. Biol. Chem., 282, 29013-29021.
[Donkor 2007] Donkor, J.; Sariahmetoglu, M.; Dewald, J.; Brindley, D.N.; Reue, K. Three mammalian lipins act as phosphatidate phosphatases with distinct tissue expression patterns (2007), J. Biol. Chem., 282, 3450-3457.
[Han 2007] Han, G.S.; Siniossoglou, S.; Carman, G.M. The cellular functions of the yeast lipin homolog PAH1p are dependent on its phosphatidate phosphatase activity (2007), J. Biol. Chem., 282, 37026-37035.
[Sigal 2007] Sigal, Y.J.; Quintero, O.A.; Cheney, R.E.; Morris, A.J. Cdc42 and ARP2/3-independent regulation of filopodia by an integral membrane lipid-phosphatase-related protein (2007), J. Cell Sci., 120, 340-352.
[McDermott 2006] McDermott, M.I.; Sigal, Y.J.; Crump, J.S.; Morris, A.J. Enzymatic analysis of lipid phosphate phosphatases (2006), Methods, 39, 169-179.
[Carman 2007] Carman, G.M.; Wu, W.I. Lipid phosphate phosphatases from Saccharomyces cerevisiae (2007), Methods Enzymol., 434, 305-315.
[Kim 2007] Kim, Y.; Gentry, M.S.; Harris, T.E.; Wiley, S.E.; Lawrence, J.C.; Dixon, J.E. A conserved phosphatase cascade that regulates nuclear membrane biogenesis (2007), Proc. Natl. Acad. Sci. USA, 104, 6596-6601.
[Carman 2006] Carman, G.M.; Han, G.S. Roles of phosphatidate phosphatase enzymes in lipid metabolism (2006), Trends Biochem. Sci., 31, 694-699.
[Long 2008] Long, J.S.; Pyne, N.J.; Pyne, S. Lipid phosphate phosphatases form homo- and hetero-oligomers: catalytic competency, subcellular distribution and function (2008), Biochem. J., 411, 371-377.
[Theofilopoulos 2008] Theofilopoulos, S.; Lykidis, A.; Leondaritis, G.; Mangoura, D. Novel function of the human presqualene diphosphate phosphatase as a type II phosphatidate phosphatase in phosphatidylcholine and triacylglyceride biosynthesis pathways (2008), Biochim. Biophys. Acta, 1781, 731-742.
[Zhang 2008a] Zhang, Y.; Yang, Z.; Huang, X.; Peng, J.; Fei, X.; Gu, S.; Xie, Y.; Ji, C.; Mao, Y. Cloning, expression, and characterization of a thermostable PAP2L2, a new member of the type-2 phosphatidic acid phosphatase family from Geobacillus toebii T-85 (2008), Biosci. Biotechnol. Biochem., 72, 3134-3141.
[Ryu 2009] Ryu, D.; Oh, K.J.; Jo, H.Y.; Hedrick, S.; Kim, Y.N.; Hwang, Y.J.; Park, T.S.; Han, J.S.; Choi, C.S.; Montminy, M.; Koo, S.H. TORC2 regulates hepatic insulin signaling via a mammalian phosphatidic acid phosphatase, LIPIN1 (2009), Cell Metab., 9, 240-251.
[Grimsey 2008] Grimsey, N.; Han, G.S.; OHara, L.; Rochford, J.J.; Carman, G.M.; Siniossoglou, S. Temporal and spatial regulation of the phosphatidate phosphatases lipin 1 and 2 (2008), J. Biol. Chem., 283, 29166-29174.
[Carman 2009a] Carman, G.M.; Han, G. Phosphatidic acid phosphatase, a key enzyme in the regulation of lipid synthesis (2009), J. Biol. Chem., 284, 2593-2597.
[Gropler 2009] Gropler, M.C.; Harris, T.E.; Hall, A.M.; Wolins, N.E.; Gross, R.W.; Han, X.; Chen, Z.; Finck, B.N. Lipin 2 is a liver-enriched phosphatidate phosphohydrolase enzyme that is dynamically regulated by fasting and obesity in mice (2009), J. Biol. Chem., 284, 6763-6772.
[Reue 2008] Reue, K.; Brindley, D.N. Thematic Review Series: Glycerolipids. Multiple roles for lipins/phosphatidate phosphatase enzymes in lipid metabolism (2008), J. Lipid Res., 49, 2493-2503.
[Pasquare 2008] Pasquare, S.J.; Salvador, G.A.; Giusto, N.M. Involvement of lysophosphatidic acid, sphingosine 1-phosphate and ceramide 1-phosphate in the metabolization of phosphatidic acid by lipid phosphate phosphatases in bovine rod outer segments (2008), Neurochem. Res., 33, 1205-1215.
[Franca 2008] Franca, M.G.; Matos, A.R.; Darcy-Lameta, A.; Passaquet, C.; Lichtle, C.; Zuily-Fodil, Y.; Pham-Thi, A.T. Cloning and characterization of drought-stimulated phosphatidic acid phosphatase genes from Vigna unguiculata (2008), Plant Physiol. Biochem., 46, 1093-1100.
[Havriluk 2008] Havriluk, T.; Lozy, F.; Siniossoglou, S.; Carman, G. Colorimetric determination of pure Mg2+-dependent phosphatidate phosphatase activity (2008), Anal. Biochem., 373, 392-394.
[Brindley 2009a] Brindley, D.N.; Pilquil, C.; Sariahmetoglu, M.; Reue, K. Phosphatidate degradation: phosphatidate phosphatases (lipins) and lipid phosphate phosphatases (2009), Biochim. Biophys. Acta, 1791, 956-961.
[Pyne 2009] Pyne, S.; Lee, S.C.; Long, J.; Pyne, N.J. Role of sphingosine kinases and lipid phosphate phosphatases in regulating spatial sphingosine 1-phosphate signalling in health and disease (2009), Cell. Signal., 21, 14-21.
[Ishimoto 2009] Ishimoto, K.; Nakamura, H.; Tachibana, K.; Yamasaki, D.; Ota, A.; Hirano, K.; Tanaka, T.; Hamakubo, T.; Sakai, J.; Kodama, T.; Doi, T. Sterol-mediated regulation of human lipin 1 gene expression in hepatoblastoma cells (2009), J. Biol. Chem., 284, 22195-22205.
[Donkor 2009] Donkor, J.; Zhang, P.; Wong, S.; OLoughlin, L.; Dewald, J.; Kok, B.P.; Brindley, D.N.; Reue, K. A conserved serine residue is required for the phosphatidate phosphatase activity but not the transcriptional coactivator functions of lipin-1 and lipin-2 (2009), J. Biol. Chem., 284, 29968-29978.
[Han 2010] Han, G.S.; Carman, G.M. Characterization of the human LPIN1-encoded phosphatidate phosphatase isoforms (2010), J. Biol. Chem., 285, 14628-14638.
[Liu 2009] Liu, G.H.; Gerace, L. Sumoylation regulates nuclear localization of lipin-1alpha in neuronal cells (2009), PLoS ONE, 4, e7031.
[Nakamura 2009] Nakamura, Y.; Koizumi, R.; Shui, G.; Shimojima, M.; Wenk, M.R.; Ito, T.; Ohta, H. Arabidopsis lipins mediate eukaryotic pathway of lipid metabolism and cope critically with phosphate starvation (2009), Proc. Natl. Acad. Sci. USA, 106, 20978-20983.
[Siniossoglou 2009] Siniossoglou, S. Lipins, lipids and nuclear envelope structure (2009), Traffic, 10, 1181-1187.
[Fakas 2011] Fakas, S.; Qiu, Y.; Dixon, J.L.; Han, G.S.; Ruggles, K.V.; Garbarino, J.; Sturley, S.L.; Carman, G.M. Phosphatidate phosphatase activity plays key role in protection against fatty acid-induced toxicity in yeast (2011), J. Biol. Chem., 286, 29074-29085.
[Chatterjee 2011] Chatterjee, I.; Humtsoe, J.O.; Kohler, E.E.; Sorio, C.; Wary, K.K. Lipid phosphate phosphatase-3 regulates tumor growth via beta-catenin and Cyclin-D1 signaling (2011), Mol. Cancer, 10, 51.
[Karanasios 2010] Karanasios, E.; Han, G.S.; Xu, Z.; Carman, G.M.; Siniossoglou, S. A phosphorylation-regulated amphipathic helix controls the membrane translocation and function of the yeast phosphatidate phosphatase (2010), Proc. Natl. Acad. Sci. USA, 107, 17539-17544.
[Cao 2014] Cao, H.; Sethumadhavan, K.; Grimm, C.C.; Ullah, A.H. Characterization of a soluble phosphatidic acid phosphatase in bitter melon (Momordica charantia) (2014), PLoS ONE, 9, e106403.
[Busnelli 2018] Busnelli, M.; Manzini, S.; Parolini, C.; Escalante-Alcalde, D.; Chiesa, G. Lipid phosphate phosphatase 3 in vascular pathophysiology (2018), Atherosclerosis, 271, 156-165 .
[Touat-Hamici 2016] Touat-Hamici, Z.; Weidmann, H.; Blum, Y.; Proust, C.; Durand, H.; Iannacci, F.; Codoni, V.; Gaignard, P.; Therond, P.; Civelek, M.; Karabina, S.A.; Lusis, A.J.; Cambien, F.; Ninio, E. Role of lipid phosphate phosphatase 3 in human aortic endothelial cell function (2016), Cardiovasc. Res., 112, 702-713 .
[Carman 2019a] Carman, G.M. Discoveries of the phosphatidate phosphatase genes in yeast published in the Journal of Biological Chemistry (2019), J. Biol. Chem., 294, 1681-1689 .
[Pillai 2017] Pillai, A.N.; Shukla, S.; Gautam, S.; Rahaman, A. Small phosphatidate phosphatase (TtPAH2) of Tetrahymena complements respiratory function and not membrane biogenesis function of yeast PAH1 (2017), J. Biosci., 42, 613-621 .
[Carman 2019b] Carman, G.M.; Han, G.S. Fat-regulating phosphatidic acid phosphatase a review of its roles and regulation in lipid homeostasis (2019), J. Lipid Res., 60, 2-6 .
[Guo 2015] Guo, A.; Cai, J.; Luo, X.; Zhang, S.; Hou, J.; Li, H.; Cai, X. Cloning and characterization of three Eimeria tenella lipid phosphate phosphatases (2015), PLoS ONE, 10, e122736 .